MetaCyc pathway: sulfoacetate degradation

2 reactions in ModelSEED biochemistry, ordered through shared intermediates.

1. rxn16401 | 2-sulfoacetaldehyde:NADP+ oxidoreductase (CoA-acetylating) | NADP + CoA + Sulfoacetaldehyde <=> NADPH + H+ + Sulfoacetyl-CoA | EC 1.2.1.81; dG'0 -3.1 +/- 0.4 kcal/mol (eQuilibrator)
2. rxn22042 | sulfoacetate-CoA ligase (AMP-forming) | ATP + CoA + Sulfoacetate <=> PPi + AMP + Sulfoacetyl-CoA | EC 6.2.1.-; dG'0 -3.9 +/- 0.4 kcal/mol (eQuilibrator)

Classes: Sulfur Compound Metabolism; Inorganic Nutrient Metabolism; Degradation/Utilization/Assimilation